Reaction: S-adenosyl-L-homocysteine + an N1-methyl-pseudouridine in rRNA + H(+) = S-adenosyl-L-methionine + a pseudouridine in rRNA
Mass and charge balanced.

The same reaction in each source database:
- MetaCyc: S-adenosyl-L-methionine + a pseudouridine in rRNA => S-adenosyl-L-homocysteine + an N1-methyl-pseudouridine in rRNA + H+

Names: rRNA small subunit pseudouridine methyltransferase Nep1
EC numbers: 2.1.1.260 (rRNA small subunit pseudouridine methyltransferase Nep1)
Source identifiers: MetaCyc RXN-22909
MetaNetX MNXR199637
